Pathway figure: Anti-neoplastic action of Cimetidine/Vitamin C on histamine and the PI3K/AKT/mTOR pathway in Ehrlich breast cancer
Paper: Anti-neoplastic action of Cimetidine/Vitamin C on histamine and the PI3K/AKT/mTOR pathway in Ehrlich breast cancer. Sherihan Salaheldin Abdelhamid Ibrahim, et al. Sci Rep. 2022;12:11514. PMC9262990, F14
Candidate Homo sapiens genes, from OCR of the figure and alias matching: MICE, WAS, IRS1, TNF, MTOR
Candidate Mus musculus genes, from OCR of the figure and alias matching: Was, Tnf, Mtor, Tme

Caption: Shows the role of tumor-associated mast cells and their mediators (histamine, VEGF, and TNF-α) within the TME as well as the proposed mechanism of the anti-tumor effect of Cimetidine/Vitamin C by modulating mast cells mediators resulting in the restoring of oxidative stress balance, inhibition of angiogenesis and inactivation of PI3K/AKT/mTOR pathway leading to cancer cells apoptosis. TAMC tumour associated mast cell, TME tumour microenviroment, ROS reactive oxygen species, H2R histamine receptor 2, VEGF vascular endothelial growth factor, TNF-α tumour necrosis factor alpha, cAMP cyclic adenosine monophosphate, PKA protein kinase A, IRS-1 insulin receptor substrate-1, PI3K phosphatidylinositol-3-kinase, AKT serine/threonine kinase-1, m-TOR mammalian target of rapamycin.
